Organism: Shigella boydii serotype 4 (strain Sb227)

Sub-pathway: (S)-tetrahydrodipicolinate from L-aspartate
Step 3 of 4: 4-hydroxy-tetrahydrodipicolinate synthase, gene dapA (SBO_2495), UniProt Q31Y13, EC 4.3.3.7
  L-aspartate 4-semialdehyde + pyruvate = (2S,4S)-4-hydroxy-2,3,4,5-tetrahydrodipicolinate + H2O + H(+) [RHEA:34171]
  Location: Cytoplasm
  Function: Catalyzes the condensation of (S)-aspartate-beta-semialdehyde [(S)-ASA] and pyruvate to 4-hydroxy-tetrahydrodipicolinate (HTPA).
  Evidence for the pathway: by sequence model
Step 4 of 4: 4-hydroxy-tetrahydrodipicolinate reductase, gene dapB (SBO_0030), UniProt Q326J2, EC 1.17.1.8
  (S)-2,3,4,5-tetrahydrodipicolinate + NAD(+) + H2O = (2S,4S)-4-hydroxy-2,3,4,5-tetrahydrodipicolinate + NADH + H(+) [RHEA:35323]
  (S)-2,3,4,5-tetrahydrodipicolinate + NADP(+) + H2O = (2S,4S)-4-hydroxy-2,3,4,5-tetrahydrodipicolinate + NADPH + H(+) [RHEA:35331]
  Location: Cytoplasm
  Evidence for the pathway: by sequence model

Sub-pathway: LL-2,6-diaminopimelate from (S)-tetrahydrodipicolinate (succinylase route)
Step 1 of 3: 2,3,4,5-tetrahydropyridine-2,6-dicarboxylate N-succinyltransferase, gene dapD (SBO_0154), UniProt Q325X4, EC 2.3.1.117
  (S)-2,3,4,5-tetrahydrodipicolinate + succinyl-CoA + H2O = (S)-2-succinylamino-6-oxoheptanedioate + CoA [RHEA:17325]
  Location: Cytoplasm
  Evidence for the pathway: by sequence model
Step 3 of 3: Succinyl-diaminopimelate desuccinylase, gene dapE (SBO_2488), UniProt Q31Y20, EC 3.5.1.18
  N-succinyl-(2S,6S)-2,6-diaminopimelate + H2O = (2S,6S)-2,6-diaminopimelate + succinate [RHEA:22608]
  Cofactors: Zn(2+), Co(2+)
  Function: Catalyzes the hydrolysis of N-succinyl-L,L-diaminopimelic acid (SDAP), forming succinate and LL-2,6-diaminopimelate (DAP), an intermediate involved in the bacterial biosynthesis of lysine and meso-diaminopimelic acid, an essential component of bacterial cell walls.
  Evidence for the pathway: by sequence model

Pathway: L-lysine biosynthesis via DAP pathway (amino-acid biosynthesis) in Shigella boydii serotype 4 (strain Sb227).
